Recon3D flux-consistent model: Transport, golgi apparatus
Organism: Homo sapiens
98 reactions and 13 genes.

reaction | equation | compartment | EC | gene rule | PMID
Acgagbside Hs Intracellular Transport | Alpha-GalNac-Globoside [cytosol] <=> Alpha-GalNac-Globoside [Golgi apparatus] | several | - | - | 15907394
Blood Group Intracellular Transport | Type Iiia Glycolipid [Golgi apparatus] <=> Type Iiia Glycolipid [cytosol] | several | - | - | -
Blood Group Intracellular Transport | Type Iiiab [Golgi apparatus] <=> Type Iiiab [cytosol] | several | - | - | -
N-Acetyl-Galactosamine Intracellular Transport | N-Acetyl-D-Galactosamine [Golgi apparatus] <=> N-Acetyl-D-Galactosamine [cytosol] | several | - | - | -
Acgbgbside Hs Intracellular Transport | Beta-GalNac-Globoside [cytosol] <=> Beta-GalNac-Globoside [Golgi apparatus] | several | - | - | 15907394
Acn13Acngalgbside Hs Intracellular Transport | Sialyl-(1,3)-Sialyl-(2,6)-Galactosylgloboside [cytosol] <=> Sialyl-(1,3)-Sialyl-(2,6)-Galactosylgloboside [Golgi apparatus] | several | - | - | 8206147
Acn23Acngalgbside Intracellular Transport | Salyl-(2,3)-Sialyl-(2,6)-Galactosylgloboside [cytosol] <=> Salyl-(2,3)-Sialyl-(2,6)-Galactosylgloboside [Golgi apparatus] | several | - | - | 8206147
Blood Group Intracellular Transport | 3',8'-LD1 [Golgi apparatus] <=> 3',8'-LD1 [cytosol] | several | - | - | -
Acnacngalgbside Hs Intracellular Transport | Disialyl-Galactosylgloboside [cytosol] <=> Disialyl-Galactosylgloboside [Golgi apparatus] | several | - | - | 8206147
Blood Group Intracellular Transport | Vi3Neuac-Nlc6Cer [Golgi apparatus] <=> Vi3Neuac-Nlc6Cer [cytosol] | several | - | - | -
Acetate Transport, Golgi Apparatus | Acetate [cytosol] <=> Acetate [Golgi apparatus] | several | - | - | 15755952
Ceramide Transport Protein | N-Acylsphingosine [cytosol] <=> N-Acylsphingosine [Golgi apparatus] | several | - | CERT1 | 12803919, 14685229, 15596449, 15907394
Ceramide Transport Protein | D-Glucosyl-N-Acylsphingosine [cytosol] <=> D-Glucosyl-N-Acylsphingosine [Golgi apparatus] | several | - | CERT1 | 12803919, 14685229, 15596449, 15907394
Choline Phosphate Intracellular Transport | Choline Phosphate [cytosol] <=> Choline Phosphate [Golgi apparatus] | several | - | - | -
Choline Intracellular Transport | Choline [Golgi apparatus] <=> Choline [cytosol] | several | - | - | -
Transport of Cytidine-5'-Monophosphate-N-Acetyl-Beta-Neuraminate via CMP Antiport, Golgi Apparatus | Cytidine 5'-Monophosphate [Golgi apparatus] + Cytidine-5'-Monophosphate-N-Acetyl-Beta-Neuraminate [cytosol] <=> Cytidine 5'-Monophosphate [cytosol] + Cytidine-5'-Monophosphate-N-Acetyl-Beta-Neuraminate [Golgi apparatus] | several | - | SLC35A1 | 12759756, 9010752, 9644260
CO2 Golgi Transport | CO2 [cytosol] <=> CO2 [Golgi apparatus] | several | - | - | -
Transport of Coenzyme A (Diffusion), Golgi Apparatus | CoA [cytosol] <=> CoA [Golgi apparatus] | several | - | - | -
Digalsgalside Hs Intracellular Transport | Digalactosylceramidesulfate [cytosol] <=> Digalactosylceramidesulfate [Golgi apparatus] | several | - | - | 8206147
Digalside Hs Intracellular Transport | Digalactosylceramide [cytosol] <=> Digalactosylceramide [Golgi apparatus] | several | - | - | -
Transport of F1Alpha  (from Golgi to Lysosome) | F1Alpha [Golgi apparatus] <=> F1Alpha [lysosome] | several | - | - | -
Blood Group Intracellular Transport | Iii3Fuc-Nlc6Cer [Golgi apparatus] <=> Iii3Fuc-Nlc6Cer [cytosol] | several | - | - | -
Blood Group Intracellular Transport | Lea Glycolipid [Golgi apparatus] <=> Lea Glycolipid [cytosol] | several | - | - | -
Blood Group Intracellular Transport | (Gal)2 (GalNac)1 (Glc)1 (GlcNac)1 (LFuc)2 (Cer)1 [Golgi apparatus] <=> (Gal)2 (GalNac)1 (Glc)1 (GlcNac)1 (LFuc)2 (Cer)1 [cytosol] | several | - | - | -
Blood Group Intracellular Transport | Iv3-A-Neuac,Iii3-A-Fuc-Nlc4Cer [Golgi apparatus] <=> Iv3-A-Neuac,Iii3-A-Fuc-Nlc4Cer [cytosol] | several | - | - | -
Blood Group Intracellular Transport | Iv3-A-Neu5Ac,Iii4-A-Fuc-Lc4Cer [Golgi apparatus] <=> Iv3-A-Neu5Ac,Iii4-A-Fuc-Lc4Cer [cytosol] | several | - | - | -
Blood Group Intracellular Transport | Ley Glycolipid [Golgi apparatus] <=> Ley Glycolipid [cytosol] | several | - | - | -
Blood Group Intracellular Transport | V3Fuc,Iii3Fuc-Nlc6Cer [Golgi apparatus] <=> V3Fuc,Iii3Fuc-Nlc6Cer [cytosol] | several | - | - | -
Blood Group Intracellular Transport | (Gal)4 (Glc)1 (GlcNac)3 (LFuc)3 (Cer)1 [Golgi apparatus] <=> (Gal)4 (Glc)1 (GlcNac)3 (LFuc)3 (Cer)1 [cytosol] | several | - | - | -
Blood Group Intracellular Transport | (Gal)3 (Glc)1 (GlcNac)2 (LFuc)3 (Cer)1 [Golgi apparatus] <=> (Gal)3 (Glc)1 (GlcNac)2 (LFuc)3 (Cer)1 [cytosol] | several | - | - | -
Blood Group Intracellular Transport | Leb Glycolipid [Golgi apparatus] <=> Leb Glycolipid [cytosol] | several | - | - | -
Blood Group Intracellular Transport | Lacto-N-Fucopentaosyl Iii Ceramide [Golgi apparatus] <=> Lacto-N-Fucopentaosyl Iii Ceramide [cytosol] | several | - | - | -
Blood Group Intracellular Transport | (Gal)3 (Glc)1 (GlcNac)1 (LFuc)2 (Cer)1 [Golgi apparatus] <=> (Gal)3 (Glc)1 (GlcNac)1 (LFuc)2 (Cer)1 [cytosol] | several | - | - | -
Transport of Fucosyl Galactosylgloboside, Golgi Apparatus | Fucosyl Galactosylgloboside [cytosol] <=> Fucosyl Galactosylgloboside [Golgi apparatus] | several | - | - | 8206147
Transport of Gal-GlcNac-Gal Globoside, Golgi Apparatus | Gal-GlcNac-Gal Globoside [cytosol] <=> Gal-GlcNac-Gal Globoside [Golgi apparatus] | several | - | - | 8206147
Blood Group Intracellular Transport | (Gal)3 (Glc)1 (GlcNac)1 (LFuc)1 (Cer)1 [Golgi apparatus] <=> (Gal)3 (Glc)1 (GlcNac)1 (LFuc)1 (Cer)1 [cytosol] | several | - | - | -
Blood Group Intracellular Transport | (Gal)4 (Glc)1 (GlcNac)2 (LFuc)1 (Cer)1 [Golgi apparatus] <=> (Gal)4 (Glc)1 (GlcNac)2 (LFuc)1 (Cer)1 [cytosol] | several | - | - | -
Blood Group Intracellular Transport | (Gal)6 (Glc)1 (GlcNac)3 (LFuc)2 (Cer)1 [Golgi apparatus] <=> (Gal)6 (Glc)1 (GlcNac)3 (LFuc)2 (Cer)1 [cytosol] | several | - | - | -
Transport of Gal-Gal-Gal-Gal-Gal-Glc-Cer | Gal-Gal-Gal-Gal-Gal-Glc-Cer [cytosol] <=> Gal-Gal-Gal-Gal-Gal-Glc-Cer [Golgi apparatus] | several | - | - | 8206147
Transport of Galactosyl Glucosyl Ceramide | Galactosyl Glucosyl Ceramide [cytosol] <=> Galactosyl Glucosyl Ceramide [Golgi apparatus] | several | - | - | -
Galactocerebroside Intracellular Transport | D-Galactosyl-N-Acylsphingosine [cytosol] <=> D-Galactosyl-N-Acylsphingosine [Golgi apparatus] | several | - | - | -
Transport of Gd1Beta | Gd1Beta [cytosol] <=> Gd1Beta [Golgi apparatus] | several | - | - | 8206147
Transport of Gd1C | Gd1C [cytosol] <=> Gd1C [Golgi apparatus] | several | - | - | 8206147
Transport of Guanosine-5'-Diphosphate | GDP [cytosol] <=> GDP [Golgi apparatus] | several | - | - | -
Glucose Transport, Golgi Apparatus | D-Glucose [cytosol] <=> D-Glucose [Golgi apparatus] | several | - | SLC2A1 | 15384581
Transport of Gp1C Alpha | Gp1C Alpha [cytosol] <=> Gp1C Alpha [Golgi apparatus] | several | - | - | 8206147
Transport of Gp1C | Gp1C [cytosol] <=> Gp1C [Golgi apparatus] | several | - | - | 8206147
Transport of Gq1Balpha | Gq1Balpha [cytosol] <=> Gq1Balpha [Golgi apparatus] | several | - | - | 8206147
Transport of Gq1B | Gq1B [cytosol] <=> Gq1B [Golgi apparatus] | several | - | - | 8206147
Transport of Gt1A | Gt1A [cytosol] <=> Gt1A [Golgi apparatus] | several | - | - | 8206147
H2O Transport, Golgi Apparatus | H2O [cytosol] <=> H2O [Golgi apparatus] | several | - | - | -
Proton Diffusion, Golgi Apparatus | H+ [Golgi apparatus] <=> H+ [cytosol] | several | - | - | -
Potassium Transport via Proton Antiport | H+ [Golgi apparatus] + Potassium [cytosol] <=> H+ [cytosol] + Potassium [Golgi apparatus] | several | - | SLC9A7 or SLC9A8 | 11279194, 15522866
Sodium Proton Antiporter (H:Na Is 1:1) | Sodium [cytosol] + H+ [Golgi apparatus] <=> H+ [cytosol] + Sodium [Golgi apparatus] | several | - | SLC9A7 or SLC9A8 | 11279194, 15522866
Transport of 9-O-Acetylated Gd3, Golgi Apparatus | 9-O-Acetylated Gd3 [cytosol] <=> 9-O-Acetylated Gd3 [Golgi apparatus] | several | - | - | 8206147
Transport of 9-O-Acetylated Gt3, Golgi Apparatus | 9-O-Acetylated Gt3 [cytosol] <=> 9-O-Acetylated Gt3 [Golgi apparatus] | several | - | - | 8206147
Phosphatidate Scramblase | Phosphatidate [cytosol] <=> Phosphatidate [Golgi apparatus] | several | - | - | 10856717
3'-Phosphoadenylyl Sufate Golgi Transport | 3'-Phosphoadenylyl Sulfate [cytosol] <=> 3'-Phosphoadenylyl Sulfate [Golgi apparatus] | several | - | SLC35B2 | 12716889
Adenosine 3', 5'-Bisphosphate Golgi Transport | Adenosine 3,5-Bismonophosphate [Golgi apparatus] => Adenosine 3,5-Bismonophosphate [cytosol] | several | - | - | -
Phosphatidylcholine Scramblase | Phosphatidylcholine [cytosol] <=> Phosphatidylcholine [Golgi apparatus] | several | - | - | 10856717
Phosphate Transport, Golgi Apparatus | Orthophosphate [Golgi apparatus] => Orthophosphate [cytosol] | several | - | - | -
Ser/Thr Transport (from Golgi to Lysosome) | Protein-Linked Serine Or Threonine Residue (O-Glycosylation Site) [Golgi apparatus] <=> Protein-Linked Serine Or Threonine Residue (O-Glycosylation Site) [lysosome] | several | - | - | 10811962, 11161786
Transport of Sulfatide Galactocerebroside | Sulfatide Galactocerebroside [cytosol] <=> Sulfatide Galactocerebroside [Golgi apparatus] | several | - | - | -
Sphingomyelin Intracellular Transport | Sphingomyelin [cytosol] <=> Sphingomyelin [Golgi apparatus] | several | - | - | 15907394
Xyl-L-Ser (Protein) Transport from Endoplasmic Reticulum to Golgi Apparatus | Xyl-L-Ser (Protein) [endoplasmic reticulum] => Xyl-L-Ser (Protein) [Golgi apparatus] | several | - | - | 8496172
Transport of gncore  1, Golgi Apparatus | GlcNac-Alpha-1,4-Core 1 [Golgi apparatus] <=> GlcNac-Alpha-1,4-Core 1 [cytosol] | several | - | - | -
Transport of gncore  2, Golgi Apparatus | GlcNac-Alpha-1,4-Core 2 [Golgi apparatus] <=> GlcNac-Alpha-1,4-Core 2 [cytosol] | several | - | - | -
Diacylglycerol Golgi Export | Diglyceride [Golgi apparatus] => Diglyceride [cytosol] | several | - | - | -
Phytoceramide Transport, Golgi Apparatus | Phytoceramide [cytosol] => Phytoceramide [Golgi apparatus] | several | - | - | -
Sphinganine Intracellular Transport | Sphinganine [cytosol] <=> Sphinganine [Golgi apparatus] | several | - | - | -
Sphingosine Intracellular Transport | Sphingosine [cytosol] <=> Sphingosine [Golgi apparatus] | several | - | - | -
Dihydroceramide Transport, Golgi Apparatus | Dihydroceramide [cytosol] => Dihydroceramide [Golgi apparatus] | several | - | - | -
Phytosphingosine Transport, from Golgi to Cytosol (Flippase?) | Phytosphingosine [Golgi apparatus] => Phytosphingosine [cytosol] | several | - | - | -
Fatty Acid Intracellular Transport | R Total [cytosol] <=> R Total [Golgi apparatus] | several | - | - | -
Transport of Gd1A | N-Acetylneuraminosyl-D-Galactosyl-N-Acetyl-D-Galactosaminyl-(N-Acetylneuraminosyl)-D-Galactosyl-D-Glucosylceramide Dianion [Golgi apparatus] => N-Acetylneuraminosyl-D-Galactosyl-N-Acetyl-D-Galactosaminyl-(N-Acetylneuraminosyl)-D-Galactosyl-D-Glucosylceramide Dianion [cytosol] | several | - | - | -
ADP/ATP Transporter, Golgi | ATP [cytosol] + ADP [Golgi apparatus] => ADP [cytosol] + ATP [Golgi apparatus] | several | - | - | -
HMR 4955 | Disialyl-T Antigen [Golgi apparatus] => Disialyl-T Antigen [cytosol] | several | - | - | -
HMR 7182 | (Gal)1 (GalNAc)1 (GlcNAc)1 (Ser/Thr)1 [Golgi apparatus] => (Gal)1 (GalNAc)1 (GlcNAc)1 (Ser/Thr)1 [extracellular space] | several | - | - | -
HMR 7330 | (GlcNAc)7 (Man)3 (Asn)1 [Golgi apparatus] => (GlcNAc)7 (Man)3 (Asn)1 [extracellular space] | several | - | - | -
HMR 7431 | Protein-Linked Serine Residue (Glycosaminoglycan Attachment Site) [cytosol] <=> Protein-Linked Serine Residue (Glycosaminoglycan Attachment Site) [Golgi apparatus] | several | - | - | -
HMR 7432 | Protein-Linked Serine Residue (Glycosaminoglycan Attachment Site) [Golgi apparatus] <=> Protein-Linked Serine Residue (Glycosaminoglycan Attachment Site) [lysosome] | several | - | - | -
HMR 7437 | Sialyl-Tn Antigen [Golgi apparatus] => Sialyl-Tn Antigen [cytosol] | several | - | - | -
HMR 8084 | 3,5-Cyclic Guanosine Monophosphate [cytosol] <=> 3,5-Cyclic Guanosine Monophosphate [Golgi apparatus] | several | - | - | -
HMR 8086 | 3,5-Cyclic Adenosine Monophosphate [cytosol] <=> 3,5-Cyclic Adenosine Monophosphate [Golgi apparatus] | several | - | - | -
HMR 9665 | AMP [Golgi apparatus] <=> AMP [cytosol] | several | - | - | -
HMR 9667 | ((N-Acetyl-D-Glucosaminyl)5-(Alpha-D-Mannosyl)2-Beta-D-Mannosyl-Diacetylchitobiosyl)-L-Asparagine (Protein) [Golgi apparatus] <=> ((N-Acetyl-D-Glucosaminyl)5-(Alpha-D-Mannosyl)2-Beta-D-Mannosyl-Diacetylchitobiosyl)-L-Asparagine (Protein) [cytosol] | several | - | - | -
HMR 9669 | Core 5 [Golgi apparatus] <=> Core 5 [cytosol] | several | - | - | -
HMR 9670 | Core 7 [Golgi apparatus] <=> Core 7 [cytosol] | several | - | - | -
HMR 9671 | Core 8 [Golgi apparatus] <=> Core 8 [cytosol] | several | - | - | -
Cholesterol Efflux (ATP Depedent), Golgi Apparatus | H2O [cytosol] + ATP [cytosol] + Cholesterol [Golgi apparatus] => H+ [cytosol] + ADP [cytosol] + Orthophosphate [cytosol] + Cholesterol [cytosol] | several | 2.8.2.2 | ABCA1 | 10655069, 12600718
HMR 1916 | Cholesterol [cytosol] <=> Cholesterol [Golgi apparatus] | several | - | HDLBP or NPC1 | -
Transport of Guanosine-5'-Diphosphate-L-Fucose via CMP Antiport, Golgi Apparatus | Guanosine-5'-Diphosphate-L-Fucose [cytosol] + Guanosine-5'-Monophosphate [Golgi apparatus] <=> Guanosine-5'-Diphosphate-L-Fucose [Golgi apparatus] + Guanosine-5'-Monophosphate [cytosol] | several | - | SLC35C1 | 11326279, 11326280
Transport of GMP, Golgi Apparatus | Guanosine-5'-Monophosphate [cytosol] <=> Guanosine-5'-Monophosphate [Golgi apparatus] | several | - | - | 7706277
UDP-Gal Golgi Transport via CMP Antiport | Uridine-5'-Diphosphate-D-Galactose [cytosol] + Uridine-5'-Monophosphate [Golgi apparatus] <=> Uridine-5'-Diphosphate-D-Galactose [Golgi apparatus] + Uridine-5'-Monophosphate [cytosol] | several | - | SLC35A2 | 11784306, 8889805, 9010752, 9399569, 9562625
UDPglca Golgi Transport via UMP Antiport | Uridine-5'-Diphosphate-Glucuronate [Golgi apparatus] + Uridine-5'-Monophosphate [cytosol] <=> Uridine-5'-Diphosphate-Glucuronate [cytosol] + Uridine-5'-Monophosphate [Golgi apparatus] | several | - | - | -
UDP-Xyl Golgi Transport via CMP Antiport | Uridine-5'-Monophosphate [Golgi apparatus] + Uridine-5'-Diphosphate-Alpha-D-Xylose [cytosol] <=> Uridine-5'-Monophosphate [cytosol] + Uridine-5'-Diphosphate-Alpha-D-Xylose [Golgi apparatus] | several | - | SLC35B4 | 15911612, 1730575, 3093474
UDP-Galnac Golgi Transport via CMP Antiport | Uridine-5'-Monophosphate [Golgi apparatus] + Uridine-5'-Diphosphate-N-Acetyl-D-Galactosamine [cytosol] <=> Uridine-5'-Diphosphate-N-Acetyl-D-Galactosamine [Golgi apparatus] + Uridine-5'-Monophosphate [cytosol] | several | - | SLC35A2 | 11784306, 8889805, 9010752, 9399569, 9562625
UDP-GlcNac Golgi Transport via CMP Antiport | Uridine-5'-Diphosphate-N-Acetyl-Alpha-D-Glucosamine [cytosol] + Uridine-5'-Monophosphate [Golgi apparatus] <=> Uridine-5'-Diphosphate-N-Acetyl-Alpha-D-Glucosamine [Golgi apparatus] + Uridine-5'-Monophosphate [cytosol] | several | - | SLC35D2 | 15082721, 15607426

Genes: CERT1, ABCA1, SLC35A1, SLC35C1, SLC2A1, SLC9A7, SLC9A8, SLC35B2, SLC35A2, SLC35B4, SLC35D2, HDLBP, NPC1